GPR45: pathway-derived functional interactions
Reactome functional interaction network. Organism: Homo sapiens.

- GPR45 is acted on by [catalysis, same complex, shared input] GNAS, GNB1, GNG2.
- GPR45 is acted on by [catalysis, shared input] ADORA2B.